Curated chemical-gene interactions, Comparative Toxicogenomics Database
Organism: Andrias davidianus

The compound results in decreased expression of mRNA:
- ESR1 (PMID 30092913)

Effects on cell and tissue processes:
- the compound results in increased negative regulation of multicellular organism growth, in Body Regions (PMID 30092913)

Compound: bisphenol A (MeSH C006780)
